Manganese
Sus scrofa, Comparative Toxicogenomics Database, MeSH D008345

Manganese results in increased activity of protein:
- FBP1 (PMID 12595529)

Interactions in context:
- Manganese inhibits the reaction [Calcium results in increased activity of OGDH protein] (PMID 20800605)
